One subsystem of iAM_Pc455, a genome-scale metabolic model of Plasmodium cynomolgi strain B: 10 reactions and 4 genes.
The model file names no subsystems; reactions are grouped by the subsystem or pathway that their identifiers have in BiGG, VMH, KEGG or MetaCyc, so a group may be only a fragment of its pathway.

1. Phenylalanine transaminase, EC 2.6.1.57, 2.6.1.5, 2.6.1.9, 2.6.1.1
   2-Oxoglutarate + L-Phenylalanine ⇌ L-Glutamate + Phenylpyruvate  (cytosol)
   Genes: PCYB_042570

2. Tyrosine transaminase, EC 2.6.1.57, 2.6.1.5, 2.6.1.9, 2.6.1.1
   2-Oxoglutarate + L-Tyrosine ⇌ 3-(4-Hydroxyphenyl)pyruvate + L-Glutamate  (cytosol)
   Genes: PCYB_042570

3. 3-deoxy-D-arabino-heptulosonate 7-phosphate synthetase, EC 2.5.1.54
   D-Erythrose 4-phosphate + H2O + Phosphoenolpyruvate → 2-Dehydro-3-deoxy-D-arabino-heptonate 7-phosphate + Phosphate  (cytosol)

4. 3-dehydroquinate synthase, EC 4.2.3.4
   2-Dehydro-3-deoxy-D-arabino-heptonate 7-phosphate → 3-Dehydroquinate + Phosphate  (cytosol)

5. 3-dehydroquinate dehydratase, irreversible, EC 4.2.1.10
   3-Dehydroquinate ⇌ 3-Dehydroshikimate + H2O  (cytosol)

6. Shikimate dehydrogenase, EC 1.1.1.25, 1.1.1.282
   3-Dehydroshikimate + H+ + Nicotinamide adenine dinucleotide phosphate - reduced ⇌ Nicotinamide adenine dinucleotide phosphate + Shikimate  (cytosol)

7. Shikimate kinase, EC 2.7.1.71
   ATP + Shikimate → ADP + H+ + Shikimate 5-phosphate  (cytosol)
   Genes: PCYB_042390

8. 3-phosphoshikimate 1-carboxyvinyltransferase, EC 2.5.1.19
   Phosphoenolpyruvate + Shikimate 5-phosphate ⇌ 5-O-(1-Carboxyvinyl)-3-phosphoshikimate + Phosphate  (cytosol)
   Genes: PCYB_042390

9. Chorismate synthase, EC 4.2.3.5
   5-O-(1-Carboxyvinyl)-3-phosphoshikimate → Chorismate + Phosphate  (cytosol)
   Genes: PCYB_113480

10. Anthranilate synthase, EC 4.1.3.27
   Chorismate + L-Glutamine → Anthranilate + L-Glutamate + H+ + Pyruvate  (cytosol)
   Genes: PCYB_111690

Genes: PCYB_113480, PCYB_042570, PCYB_042390, PCYB_111690

Subsystem: Tyrosine, Tryptophan, and Phenylalanine Metabolism